EPHB3: pathway-derived functional interactions
Reactome functional interaction network. Organism: Homo sapiens.

EPHB3 acts on [activation] ROCK1.
EPHB3 acts on [catalysis, same complex, shared input] GIT1.
EPHB3 acts on [catalysis] MYL12A.
EPHB3 inhibits (-) [inhibition] CDC42.
EPHB3 is acted on by [catalysis] APH1A, APH1B, MMP2, MMP9, NCSTN, PSEN1, PSEN2, PSENEN.
EPHB3 is functionally linked, without direction, to [catalysis, inhibition, same complex, shared input] RAC1.
EPHB3 is functionally linked, without direction, to [same complex, shared input] AP2A1, AP2A2, AP2B1, AP2M1, AP2S1, ARHGEF7, DNM1, EFNB1, EFNB2, EFNB3, FYN, NCK2, PAK1, PAK3, SDCBP, SRC.
EPHB3 is functionally linked, without direction, to [shared input] EFNA1, EFNA2, EFNA3, EFNA4, EFNA5, EPHA1, EPHA10, EPHA2, EPHA3, EPHA4, EPHA5, EPHA6, EPHA7, EPHA8, EPHB1, EPHB2, EPHB4, EPHB6.